Organism: Pelobacter propionicus (strain DSM 2379 / NBRC 103807 / OttBd1)

Sub-pathway: ADP-L-glycero-beta-D-manno-heptose from D-glycero-beta-D-manno-heptose 7-phosphate
Step 1 of 4: Bifunctional protein HldE, gene hldE (Ppro_3591), UniProt A1AV12, EC 2.7.1.167, 2.7.7.70
  D-glycero-beta-D-manno-heptose 7-phosphate + ATP = D-glycero-beta-D-manno-heptose 1,7-bisphosphate + ADP + H(+) [RHEA:27473]
  D-glycero-beta-D-manno-heptose 1-phosphate + ATP + H(+) = ADP-D-glycero-beta-D-manno-heptose + diphosphate [RHEA:27465]
  Evidence for the pathway: by sequence model
Step 3 of 4: Bifunctional protein HldE, gene hldE (Ppro_3591), UniProt A1AV12, EC 2.7.1.167, 2.7.7.70
  D-glycero-beta-D-manno-heptose 7-phosphate + ATP = D-glycero-beta-D-manno-heptose 1,7-bisphosphate + ADP + H(+) [RHEA:27473]
  D-glycero-beta-D-manno-heptose 1-phosphate + ATP + H(+) = ADP-D-glycero-beta-D-manno-heptose + diphosphate [RHEA:27465]
  Evidence for the pathway: by sequence model

Pathway: ADP-L-glycero-beta-D-manno-heptose biosynthesis (nucleotide-sugar biosynthesis) in Pelobacter propionicus (strain DSM 2379 / NBRC 103807 / OttBd1).
